LYM2, LysM domain-containing GPI-anchored protein 2 (Arabidopsis thaliana)

Lipid-related gene in the LIPID MAPS Proteome Database (LMP010586). Gene ID 816217. UniProt O23006.

Synonyms: F6P23.25; F6P23_25; LYM2; lysm domain GPI-anchored protein 2 precursor
GO function: chitin binding (IDA)
GO process: defense response (IEA)
GO component: anchored component of membrane (TAS); anchored component of plasma membrane (IDA); plasma membrane (IDA); plasmodesma (IDA)
Domains: LysM domain